Organism: Cyanothece sp. (strain PCC 7425 / ATCC 29141)

Sub-pathway: 5-aminolevulinate from L-glutamyl-tRNA(Glu)
Step 1 of 2: Glutamyl-tRNA reductase, gene hemA (Cyan7425_3501), UniProt B8HR03, EC 1.2.1.70
  (S)-4-amino-5-oxopentanoate + tRNA(Glu) + NADP(+) = L-glutamyl-tRNA(Glu) + NADPH + H(+) [RHEA:12344]
  Function: Catalyzes the NADPH-dependent reduction of glutamyl-tRNA(Glu) to glutamate 1-semialdehyde (GSA).
  Evidence for the pathway: by sequence model
Step 2 of 2: Glutamate-1-semialdehyde 2,1-aminomutase, gene hemL (Cyan7425_4345), UniProt B8HYK1, EC 5.4.3.8
  (S)-4-amino-5-oxopentanoate = 5-aminolevulinate [RHEA:14265]
  Cofactors: pyridoxal 5'-phosphate
  Location: Cytoplasm
  Evidence for the pathway: by sequence model

Pathway: protoporphyrin-IX biosynthesis (porphyrin-containing compound metabolism) in Cyanothece sp. (strain PCC 7425 / ATCC 29141).
